PMID:23043097 RER1 Hsap
GO-CAM causal activity model. Organism: Homo sapiens.

Activities:
1. activity of RER1 [PMID 23043097]
   is causally upstream of or within negative regulation of amyloid-beta formation [PMID 23043097]

2. activity of RER1 [PMID 23043097]
   is causally upstream of or within retrograde vesicle-mediated transport, Golgi to endoplasmic reticulum [PMID 23043097]

3. cargo receptor activity, enabled by RER1 [PMID 23043097]

Gene products: RER1